Reaction: S-adenosyl-L-homocysteine + H(+) + (+)-dihydroisorhamnetin = S-adenosyl-L-methionine + (2R,3R)-dihydroquercetin
Mass and charge balanced.
Compounds:
- S-adenosyl-L-homocysteine (MNXM1102167; chebi:57856), C14H20N6O5S, charge 0, SMILES NC1=NC=NC2=C1N=CN2[C@@H]1O[C@H](CSCC[C@H]([NH3+])C(=O)[O-])[C@@H](O)[C@H]1O
- H(+) (MNXM1; mnx:PROTON), H, charge 1, SMILES [H+]
- (+)-dihydroisorhamnetin (MNXM819039; chebi:193530), C16H14O7, charge 0, SMILES COC1=C(O)C=CC([C@H]2OC3=C(C(=O)[C@@H]2O)C(O)=CC(O)=C3)=C1
- S-adenosyl-L-methionine (MNXM1363767; chebi:59789), C15H23N6O5S, charge 1, SMILES C[S+](CC[C@H]([NH3+])C(=O)[O-])C[C@H]1O[C@@H](N2C=NC3=C2N=CN=C3N)[C@H](O)[C@@H]1O
- (2R,3R)-dihydroquercetin (MNXM1370060; chebi:17948), C15H12O7, charge 0, SMILES O=C1C2=C(O)C=C(O)C=C2O[C@H](C2=CC=C(O)C(O)=C2)[C@H]1O

The same reaction in each source database:
- MetaCyc: S-adenosyl-L-methionine + (+)-taxifolin => S-adenosyl-L-homocysteine + (+)-3'-methyltaxifolin + H+
- ModelSEED: S-Adenosyl-L-methionine + Taxifolin = S-Adenosyl-homocysteine + H+ + (+)-3'-methyltaxifolin

Names: flavone 3'-O-methyltransferase
EC numbers: 2.1.1.42 (flavone 3'-O-methyltransferase)
Source identifiers: MetaCyc RXN-19657, ModelSEED rxn44649
MetaNetX MNXR185849
